# cadherin-related family member 5
KEGG ortholog K16505
Symbol: CDHR5, MUCDHL

Functional classification
  KEGG Orthology (KO) > Brite Hierarchies > Protein families: signaling and cellular processes > Cell adhesion molecules
  Cell adhesion molecules > Cadherins > Cadherin related

Genes in model organisms
  Homo sapiens (human): CDHR5
  Mus musculus (house mouse): Cdhr5
  Rattus norvegicus (rat): Cdhr5
  Danio rerio (zebrafish): cdhr5a, cdhr5b, cdhr5-rs

References
  Hinkel I et al. Cdx2 controls expression of the protocadherin Mucdhl, an inhibitor of growth and beta-catenin activity in colon cancer cells. Gastroenterology 142:875-885.e3 (2012) doi:10.1053/j.gastro.2011.12.037
  Goldberg M et al. mu-Protocadherin, a novel developmentally regulated protocadherin with mucin-like domains. J Biol Chem 275:24622-9 (2000) doi:10.1074/jbc.M000234200
